# Azaconazole (USAN/INN)
KEGG drug D03023

Properties:
  Formula: C12H11Cl2N3O2
  Exact mass: 299.0228
  Mol weight: 300.1406

Efficacy:
  Antifungal

Targets:
  sterol 14alpha-demethylase

Class:
  Antifungal
  DG01523  Triazole antifungal

Classification:
  Drug groups > Antifungal > DG01523  Triazole antifungal
  Antimicrobials > Antifungals > Ergosterol biosynthesis inhibitor > Triazole

Comment:
  Triazole derivative
  Same as: C18701

Cross-references:
  CAS: 60207-31-0
  PubChem: 17397178
  ChEBI: 81898
  LigandBox: D03023
  NIKKAJI: J17.947G
